PLXDC1
Organism: Homo sapiens
Identifier: Q8IUK5
Protein name: Plexin domain-containing protein 1

Regulation collected from pathway and interaction resources:
- PCDHGB6 (Protocadherin gamma-B6) acts on PLXDC1 [Cellinker; PMID 32589946]
- SERPINF1 (Pigment epithelium-derived factor) acts on PLXDC1 [ICELLNET, connectomeDB2020; PMID 25535841]

Intercellular roles and location: adhesion, cell adhesion, cell surface, ecm, intracellular, plasma membrane, plasma membrane transmembrane, secreted, tight junction, transmembrane, transmembrane predicted